EC 1.4.99.5: glycine dehydrogenase (cyanide-forming) (BRENDA)
Reaction: glycine + 2 acceptor = hydrogen cyanide + CO2 + 2 reduced acceptor
Class: Oxidoreductases > Acting on the CH-NH2 group of donors > With unknown physiological acceptors
Synonyms: cyanogenic enzyme system, HCA, HCN synthase, HCS, hydrogen cyanide synthase, synthase, hydrogen cyanide (9Cl)
KEGG pathways: Biosynthesis of secondary metabolites; Cyanoamino acid metabolism

Protein in Pseudomonas aeruginosa: studied in [Castric 1981, Castric 1994, Blumer 2000b]; wild-type PAO1 [Laville 1998, Blumer 2000a]; human isolates, cyanogenic strains, hcnABC synthase gene cluster [Broderick 2008]; A0A0D6HQ27 [Uzair 2018]
Natural substrates and products in Pseudomonas aeruginosa: glycine + O2 -> HCN + CO2 + 2 H2O [Castric 1981, Castric 1994, Laville 1998, Blumer 2000a, Blumer 2000b]; glycine + FAD -> HCN + CO2 + FADH2 (glycine is decarboxylated to HCN by the enzyme HCN synthase, the product of the hcnABC synthase gene cluster) [Broderick 2008]; cyanide produced by the enzyme is involved in virulence of the organism. Drosophila melanogaster exposed to cyanogenic Pseudomonas aeruginosa strains have high cyanide and low ATP concentrations in body extracts, and treatment with a cyanide antidote equalized survival of flies injected with cyanogenic and noncyanogenic strains. Strain PAO1 with a mutation in the hydrogen cyanide synthase gene cluster is much less toxic to flies than the parental cyanogenic strain or 2 knock-in strains, overview [Broderick 2008]
Substrates and products in Pseudomonas aeruginosa: glycine + O2 -> HCN + CO2 + H2O (dissolved oxygen regulates the synthesis of the cyanogenic enzyme system) [Castric 1981]; glycine + 2,2'-di-(p-nitrophenyl-5,5')-(diphenyl)-3,3'-(3,3'-dimethoxy-4,4'-diphenylene) ditetrazolium chloride -> HCN + ? (NBT) [Castric 1994]; glycine + 2,6-dichlorophenol-indophenol -> HCN + CO2 + ? (DCIP) [Castric 1994]; glycine + 2-(p-iodophenyl)-3-(p-nitrophenyl)-5-phenyl-tetrazolium chloride -> HCN + CO2 + ? (INT) [Castric 1994]; glycine + O2 -> HCN + CO2 + H2O [Castric 1994, Laville 1998, Blumer 2000a, Blumer 2000b]; glycine + phenazine methosulfate -> HCN + CO2 + ? (PMS provided greatest activity, oxygen allows only a limited response) [Castric 1994]; glycine + potassium ferricyanide -> HCN + CO2 + ? [Castric 1994]; glycine + pyocyanine -> HCN + ? [Castric 1994]; sodium nitrate, sodium nitrite, NAD+, NADP+, FAD and FMN fail as electron acceptors to support cyanide biosynthesis [Castric 1994]; glycine + phenazine methosulfate -> HCN + CO2 + ? [Laville 1998]
Cofactors in Pseudomonas aeruginosa: FAD [Broderick 2008]
Activators (+) in Pseudomonas aeruginosa: pyocyanin (secondary metabolite, supports HCS mediated cyanide production) [Castric 1994]
Inhibitors (-) in Pseudomonas aeruginosa: chloramphenicol [Castric 1981]; O2 [Castric 1981, Castric 1994, Laville 1998, Blumer 2000a]
Localisation in Pseudomonas aeruginosa: membrane (membrane-bound flavoenzyme) [Laville 1998, Blumer 2000b]
Temperature optimum in Pseudomonas aeruginosa: 37 °C (in vivo assay at) [Broderick 2008]
Stability in Pseudomonas aeruginosa: extremely unstable [Castric 1981]
Oxidation stability in Pseudomonas aeruginosa: extremely unstable, oxygen inactivation, protected from inactivation by anaerobic conditions [Castric 1981]; synthesis of HCN is repressed under highly aerobic conditions, cyanogenic enzyme system is rapidly inactivated, both in vivo and in vitro, in the presence of oxygen [Castric 1994]
Purification in Pseudomonas aeruginosa: partially [Castric 1994, Laville 1998]
Names used in Pseudomonas aeruginosa: cyanogenic enzyme system [Castric 1994]; HCA [Castric 1994]; HCS [Castric 1994]; HCN synthase [Broderick 2008]; HcnC [Uzair 2018]; hydrogen cyanide synthase [Uzair 2018]

Protein in Pseudomonas fluorescens: wild-type P3; mutant CHA5, CHA21, CHA77 [Laville 1998]; studied in [Blumer 2000a, Blumer 2000b]; hcnA (C7E715), hcnB (C7E716), hcnC (C7E717) (HcnA and HcnB, and HcnC) [Michelsen 2012]
Natural substrates and products in Pseudomonas fluorescens: glycine + O2 -> HCN + CO2 + 2 H2O [Laville 1998, Blumer 2000a, Blumer 2000b]
Substrates and products in Pseudomonas fluorescens: glycine + O2 -> HCN + CO2 + H2O [Laville 1998, Blumer 2000a, Blumer 2000b]
Metals and ions in Pseudomonas fluorescens: Fe2+ (iron regulation of the hcnABC genes encoding hydrogen cyanide synthase, iron limitation has negative effect on hcn expression) [Blumer 2000a, Blumer 2000b]
Activators (+) in Pseudomonas fluorescens: ANR, anaerobic regulator required for maximal expression of the HCN biosynthetic genes [Blumer 2000a, Blumer 2000b]; GacA, global activator required for maximal expression of the HCN biosynthetic genes [Blumer 2000b]
Inhibitors (-) in Pseudomonas fluorescens: O2 (very sensitive to molecular oxygen, becomes rapidly inactivated in presence) [Laville 1998, Blumer 2000a]
Localisation in Pseudomonas fluorescens: membrane (membrane-bound flavoenzyme) [Laville 1998, Blumer 2000b]
Cloning in Pseudomonas fluorescens: hcnABC gene cluster encoding hydrogen cyanide synthase, heterologously expressed in Escherichia coli [Laville 1998, Blumer 2000a, Blumer 2000b]
Names used in Pseudomonas fluorescens: HCN synthase [Michelsen 2012]

Protein in Pseudomonas aeruginosa 9-D2: studied in [Castric 1981, Castric 1994]
Natural substrates and products in Pseudomonas aeruginosa 9-D2: glycine + O2 -> HCN + CO2 + 2 H2O [Castric 1981]
Substrates and products in Pseudomonas aeruginosa 9-D2: glycine + O2 -> HCN + CO2 + H2O (dissolved oxygen regulates the synthesis of the cyanogenic enzyme system) [Castric 1981]; glycine + 2,6-dichlorophenol-indophenol -> HCN + CO2 + ? (DCIP) [Castric 1994]; glycine + O2 -> HCN + CO2 + H2O [Castric 1994]; glycine + phenazine methosulfate -> HCN + CO2 + ? (PMS provided greatest activity, oxygen allows only a limited response) [Castric 1994]; glycine + potassium ferricyanide -> HCN + CO2 + ? [Castric 1994]; sodium nitrate, sodium nitrite, NAD+, NADP+, FAD and FMN fail as electron acceptors to support cyanide biosynthesis [Castric 1994]

Protein in Pseudomonas sp.: studied in [Laville 1998]
Natural substrates and products in Pseudomonas sp.: glycine + O2 -> HCN + CO2 + 2 H2O [Laville 1998]
Substrates and products in Pseudomonas sp.: glycine + O2 -> HCN + CO2 + H2O [Laville 1998]; glycine + phenazine methosulfate -> HCN + CO2 + ? [Laville 1998]
Activators (+) in Pseudomonas sp.: FAD (stimulates the reaction) [Laville 1998]
Inhibitors (-) in Pseudomonas sp.: O2 (very sensitive to molecular oxygen, becomes rapidly inactivated in presence) [Laville 1998]; pyrrolnitrin (strongly inhibits cyanide formation in vitro) [Laville 1998]
Purification in Pseudomonas sp.: partially [Laville 1998]

Protein in Pseudomonas aeruginosa ADD1976: studied in [Laville 1998]
Natural substrates and products in Pseudomonas aeruginosa ADD1976: glycine + O2 -> HCN + CO2 + 2 H2O [Laville 1998]
Substrates and products in Pseudomonas aeruginosa ADD1976: glycine + O2 -> HCN + CO2 + H2O [Laville 1998]; glycine + phenazine methosulfate -> HCN + CO2 + ? [Laville 1998]

Protein in Chromobacterium violaceum: studied in [Castric 1981, Castric 1994, Laville 1998, Blumer 2000a, Blumer 2000b]
Natural substrates and products in Chromobacterium violaceum: glycine + O2 -> HCN + CO2 + 2 H2O [Castric 1981, Castric 1994, Laville 1998, Blumer 2000a, Blumer 2000b]
Substrates and products in Chromobacterium violaceum: glycine + O2 -> HCN + CO2 + H2O [Castric 1981, Castric 1994, Laville 1998, Blumer 2000a, Blumer 2000b]

Protein in Pseudomonas fluorescens CHA0: studied in [Laville 1998, Blumer 2000a, Blumer 2000b]
Natural substrates and products in Pseudomonas fluorescens CHA0: glycine + O2 -> HCN + CO2 + 2 H2O [Laville 1998, Blumer 2000a, Blumer 2000b]
Substrates and products in Pseudomonas fluorescens CHA0: glycine + O2 -> HCN + CO2 + H2O [Laville 1998, Blumer 2000a, Blumer 2000b]

Protein in Pseudomonas aeruginosa PAO1A4: studied in [Blumer 2000a]
Natural substrates and products in Pseudomonas aeruginosa PAO1A4: glycine + O2 -> HCN + CO2 + 2 H2O [Blumer 2000a]
Substrates and products in Pseudomonas aeruginosa PAO1A4: glycine + O2 -> HCN + CO2 + H2O [Blumer 2000a]

Protein in Desmonostoc muscorum / Leptolyngbya boryana / Pseudomonas chlororaphis / Pseudomonas chlororaphis subsp. aureofaciens / Synechococcus elongatus PCC 7942 = FACHB-805: studied in [Blumer 2000b]
Natural substrates and products in Desmonostoc muscorum / Leptolyngbya boryana / Pseudomonas chlororaphis / Pseudomonas chlororaphis subsp. aureofaciens / Synechococcus elongatus PCC 7942 = FACHB-805: glycine + O2 -> HCN + CO2 + 2 H2O [Blumer 2000b]
Substrates and products in Desmonostoc muscorum / Leptolyngbya boryana / Pseudomonas chlororaphis / Pseudomonas chlororaphis subsp. aureofaciens / Synechococcus elongatus PCC 7942 = FACHB-805: glycine + O2 -> HCN + CO2 + H2O [Blumer 2000b]

Protein in Rhizobium leguminosarum: produces HCN as free-living bacterium [Blumer 2000b]
Natural substrates and products in Rhizobium leguminosarum: glycine + O2 -> HCN + CO2 + 2 H2O [Blumer 2000b]
Substrates and products in Rhizobium leguminosarum: glycine + O2 -> HCN + CO2 + H2O [Blumer 2000b]

Protein in Pseudomonas: bijieensis [Liang 2021]
Names used in Pseudomonas: hydrogen cyanide synthase bijieensis [Liang 2021]

Protein in Pseudomonas fluorescens In5: hcnA (C7E715), hcnB (C7E716), hcnC (C7E717) (HcnA and HcnB, and HcnC) [Michelsen 2012]

References:
[Castric 1981] Castric, K.F.; McDevitt, D.A.; Castric, P.A. Influence of aeration on hydrogen cyanide biosynthesis byPseudomonas aeruginosa (1981), Curr. Microbiol., 5, 223-226.
[Castric 1994] Castric, P. Influence of oxygen on the Pseudomonas aeruginosa hydrogen cyanide synthase (1994), Curr. Microbiol., 29, 19-21.
[Laville 1998] Laville, J.; Blumer, C.; von Schroetter, C.; Gaia, V.; Defago, G.; Keel, C.; Haas, D. Characterization of the HCNABC gene cluster encoding hydrogen cyanide synthase and anaerobic regulation by ANR in the strictly aerobic biocontrol agent Pseudomonas fluorescens CHA0 (1998), J. Bacteriol., 180, 3187-3196.
[Blumer 2000a] Blumer, C.; Haas, D. Iron regulation of the hcnABC genes encoding hydrogen cyanide synthase depends on the anaerobic regulator ANR rather than on the global activator GacA in Pseudomonas fluorescens CHA0 (2000), Microbiology, 146, 2417-2424.
[Blumer 2000b] Blumer, C.; Haas, D. Mechanism, regulation, and ecological role of bacterial cyanide biosynthesis (2000), Arch. Microbiol., 173, 170-177.
[Broderick 2008] Broderick, K.E.; Chan, A.; Balasubramanian, M.; Feala, J.; Reed, S.L.; Panda, M.; Sharma, V.S.; Pilz, R.B.; Bigby, T.D.; Boss, G.R. Cyanide produced by human isolates of Pseudomonas aeruginosa contributes to lethality in Drosophila melanogaster (2008), J. Infect. Dis., 197, 457-464.
[Michelsen 2012] Michelsen, C.; Stougaard, P. Hydrogen cyanide synthesis and antifungal activity of the biocontrol strain Pseudomonas fluorescens In5 from Greenland is highly dependent on growth medium (2012), Can. J. Microbiol., 58, 381-390.
[Uzair 2018] Uzair, B.; Kausar, R.; Bano, S.A.; Fatima, S.; Badshah, M.; Habiba, U.; Fasim, F. Isolation and molecular characterization of a model antagonistic Pseudomonas aeruginosa divulging in vitro plant growth promoting characteristics (2018), BioMed Res. Int., 2018, 6147380 .
[Liang 2021] Liang, J.; Wang, S.; Yiming, A.; Fu, L.; Nie, W.; Chen, G.; Zhu, B. Genome resource for Pseudomonas sp. strain L22-9 a potential novel species with antifungal activity (2021), Phytopathology, 111, 425-428 .